Target: ABCA12
Organism: Homo sapiens
Identifier: Q86UK0
Protein name: Glucosylceramide transporter ABCA12

Regulation collected from pathway and interaction resources:
1. AR (Androgen receptor) regulates transcription of ABCA12 [HTRIdb; PMID 20610535]
2. E2F4 (Transcription factor E2F4) regulates transcription of ABCA12 [HTRIdb; PMID 17531812]
3. FOXP3 (Forkhead box protein P3) regulates transcription of ABCA12 [HTRIdb; PMID 20554955]
4. NR1H3 (Oxysterols receptor LXR-alpha) induces transcription of ABCA12 [ExTRI, NTNU.Curated; PMID 17611579]
5. PPARA (Peroxisome proliferator-activated receptor alpha) induces transcription of ABCA12 [ExTRI, NTNU.Curated; PMID 17611579]
6. PPARG (Peroxisome proliferator-activated receptor gamma) induces transcription of ABCA12 [ExTRI, NTNU.Curated; PMID 17611579]
7. RARA (Retinoic acid receptor alpha) induces transcription of ABCA12 [ExTRI, NTNU.Curated; PMID 17611579]
8. VDR (Vitamin D3 receptor) induces transcription of ABCA12 [ExTRI, NTNU.Curated; PMID 17611579]

Intercellular roles and location: cell surface, intracellular, transmembrane, transporter